Pathway figure: Receptors involved in allergen recognition and uptake by AECs
Paper: Allergen Recognition by Innate Immune Cells: Critical Role of Dendritic and Epithelial Cells. Fabián Salazar, et al. Front Immunol. 2013;4:356. PMC3816228, F2
Text mining of the figure suggests these Homo sapiens genes: TLR4, CCL20, SYK, TSLP, EGFR, CDH1
Text mining of the figure suggests these Mus musculus genes: Tlr4, Ccl20, Syk, Tslp, Egfr, Cdh1

Caption: Receptors involved in allergen recognition and uptake by AECs. TLR4 can be activated by pollen allergens and activate TSLP-OX40L signaling pathway (). PAR-2 is activated by different allergens from HDM, cockroach, and fungus inducing the production of cytokines and chemokines that modulate DC behavior (, , –). Dectin-1 is able to recognize allergens from HDM and induce the secretion of CCL20 (). In addition, the secretion of TSLP induced by Der p 1 in AECs is thought to be carbohydrate-dependent, however, no receptor has been identified ().
